A pathway in Homo sapiens.

Steps of the pathway (the order is not curated; it follows the arrows of the diagram):
1. (UQCC2, MT-CYB (CYTB), UQCC1) + heme b -> (UQCC3, UQCC2, MT-CYB (CYTB), UQCC1) (promoted by UQCC3)
2. (UQCC2, MT-CYB (CYTB), UQCC1) is linked to MT-CYB Translational activity
3. (UQCC3, UQCC2, MT-CYB (CYTB), UQCC1) + heme b -> (UQCC3, MT-CYB (CYTB), UQCRB, UQCRQ) + (UQCC2, UQCC1) (promoted by (UQCRB, UQCRQ))
4. (UQCC3, MT-CYB (CYTB), UQCRB, UQCRQ) -> (MT-CYB (CYTB), UQCRB, UQCRQ, UQCRH, UQCRC2, UQCRC1, CYC1) + UQCC3 (promoted by UQCRH, (UQCRC2, UQCRC1, CYC1))
5. (MT-CYB (CYTB), UQCRB, UQCRQ, UQCRH, UQCRC2, UQCRC1, CYC1) -> (MT-CYB (CYTB), UQCRB, UQCRQ, UQCRH, UQCRC2, UQCRC1, CYC1, UQCR11, UQCR10, LYRM7, UQCRFS1, BCS1L) (promoted by UQCR11, UQCRFS1, UQCR10)
6. (MT-CYB (CYTB), UQCRB, UQCRQ, UQCRH, UQCRC2, UQCRC1, CYC1, UQCR11, UQCR10, LYRM7, UQCRFS1, BCS1L) -> (TTC19, MT-CYB (CYTB), UQCRB, UQCRQ, UQCRH, UQCRC2, UQCRC1, CYC1, UQCR11, UQCR10, LYRM7, UQCRFS1, BCS1L) (promoted by TTC19)
7. (UQCC2, UQCC1) is linked to MT-CYB Translational activity
8. 2Fe-2S -> UQCRFS1

Also drawn, without a connecting line: BCS1L; LYRM7

Gene products (16): UQCC3, UQCC2, UQCRH, UQCRC2, LYRM7, UQCR11, UQCRB, UQCRC1, CYTB, UQCRQ, UQCRFS1, CYC1, BCS1L, UQCC1, TTC19, UQCR10

Small molecules: heme b, 2Fe-2S

This is the pathway: Mitochondrial complex III assembly
Homo sapiens pathway, WikiPathways WP4921
Classified as: electron transport chain pathway; oxidative phosphorylation pathway

Complex III or quinol-cytochrome c reductase performs electron transfer coupled to proton pumping. It occurs as a symmetrical, tightly bound dimer (referred to as cIII2). This dimerisation occurs prior to the pre CIII complex formation, annotated as pre-CIII(2). Each monomer is composed of a catalytic core containing MT-CYB, CYC1 and UQCRFS1. An additional seven subunits are required for stability and/or correct assembly of the enzyme, but are not involved in the catalysis, but .

Diagram labels: Complex III; Pre-cIII(2); Dimerisation; Fe-S Transfer Complex
References:
- Signes A et al. (2018) Assembly of mammalian oxidative phosphorylation complexes I-V and supercomplexes. Essays Biochem. PMID 30030361